OxLDL-induced cell death in human-monocyte-derived macrophages
Reactive Oxygen Species and Thiol Redox Signaling in the Macrophage Biology of Atherosclerosis. Sina Tavakoli, et al. Antioxid Redox Signal. 2012 Dec 15;17(12):1785-1795. PMC3474194, FIG. 3

OxLDL-induced cell death in human-monocyte-derived macrophages. Lipid hydroperoxides (LOOH) derived from OxLDL are transferred to macrophages, where they, presumably after metal ion catalyzed conversion into reactive aldehydes, promote the depletion of glutathione (GSH). Increased utilization of GSH as an electron donor for antioxidant enzymes, including glutathione peroxidases (GPx) and glutaredoxins (Grx), results in the accumulation of glutathione disulfide (GSSG). Increased GSSG formation combined with GSH depletion promote the collapse of the GSH/GSSG ratio, disrupting the cellular thiol redox system. In a second, mitogen activated kinase kinase of extracellular signal-regulated kinase (MEK)/extracellular signal-regulated kinase (ERK)-dependent pathway, OxLDL induces Nox4-derived H2O2 production. Both the depletion of GSH and Nox4-mediated ROS production are required for OxLDL-induced macrophage death, but by themselves are not sufficient to promote cell death. Peroxide-mediated oxidation of protein thiols (PSH) leads to the formation and accumulation of mixed disulfides between protein thiols and GSH (PSSG), presumably via protein sulfenates (PSOH) as intermediates. Sustained S-glutathionylation and subsequent inactivation of key macrophage proteins are likely to contribute to the toxic effect of OxLDL on macrophages.

Text mining of the figure suggests these Homo sapiens genes: MAPK3, GLRX, NOX4, MAP2K1, MAPK1, MAP2K2
